Organism: multiple species (generic pathway)

Steps (the source gives no order; links and order are inferred where one step's product is used by another):

1. Transcription
Product: Cop-1 (RNA)
Template: Cop-1 (DNA)
Activated by: P53 {active}
Where:
  Cop-1 (DNA): genes of PANTHER subfamilies PTHR44080:SF1
  P53: family of Homo sapiens TP53, TP63, TP73; Bos taurus TP63, TP53, TP73; Canis lupus familiaris TP53, TP63; Danio rerio tp73, tp53; Gallus gallus TP63; Macaca mulatta TP53, TP63, TP73; Mus musculus Trp63, Trp73, Trp53; Ornithorhynchus anatinus TP63; Pan troglodytes TP63, TP53; Rattus norvegicus Tp53, Tp73, Tp63
Next: step 2

2. Translation
Product: Cop-1 {active}
Template: Cop-1 (RNA)
Where:
  Cop-1: family of Homo sapiens COP1; Bos taurus COP1; Mus musculus Cop1; Pan troglodytes COP1; Xenopus tropicalis cop1
Next: step 3

3. Heterodimer association
Inputs: Cop-1 {active} + P53 {active}
Outputs: Complex (Cop-1/P53)
Where:
  Complex (Cop-1/P53) = complex of Cop-1 {active}, P53 {active}
Next: step 4

4. Dissociation
Inputs: Ub + Complex (Cop-1/P53)
Outputs: P53 + Cop-1
Next: step 13, step 14, step 15

5. Transcription
Product: Pirh-1 (RNA)
Template: Pirh-1 (DNA)
Activated by: P53 {active}
Next: step 6

6. Translation
Product: Pirh-1 {active}
Template: Pirh-1 (RNA)
Next: step 7

7. Heterodimer association
Inputs: Pirh-1 {active} + P53 {active}
Outputs: Complex (Pirh-1/P53)
Where:
  Complex (Pirh-1/P53) = complex of Pirh-1 {active}, P53 {active}
Next: step 8

8. Dissociation
Inputs: Ub + Complex (Pirh-1/P53)
Outputs: Pirh-1 + P53
Next: step 13, step 14, step 15

9. Transcription
Product: Mdm2 (RNA)
Template: Mdm2 (DNA)
Activated by: P53 {active}
Next: step 10

10. Translation
Product: Mdm2 {active}
Template: Mdm2 (RNA)
Where:
  Mdm2: family of Homo sapiens MDM4, MDM2; Bos taurus MDM2, MDM4; Danio rerio mdm2; Macaca mulatta MDM2, MDM4; Mus musculus Mdm4, Mdm2; Pan troglodytes MDM4, MDM2; Rattus norvegicus Mdm4, Mdm2
Next: step 11

11. Heterodimer association
Inputs: Mdm2 {active} + P53 {active}
Outputs: Complex (Mdm2/P53)
Where:
  Complex (Mdm2/P53) = complex of P53 {active}, Mdm2 {active}
Next: step 12

12. Dissociation
Inputs: Complex (Mdm2/P53) + Ub
Outputs: Mdm2 + P53
Next: step 13, step 14, step 15

13. State transition
Inputs: P53
Outputs: (degraded)

14. State transition
Inputs: P53
Outputs: (degraded)

15. State transition
Inputs: P53
Outputs: (degraded)

16. Transcription
Product: P73DeltaN (RNA)
Template: P73 (DNA)
Activated by: P53 {active}
Where:
  P73 (DNA): genes of PANTHER subfamilies PTHR11447:SF21
Next: step 17

17. Translation
Product: P73DeltaN {active}
Template: P73DeltaN (RNA)
Where:
  P73DeltaN: family of Homo sapiens TP63; Bos taurus TP63; Canis lupus familiaris TP63; Gallus gallus TP63; Macaca mulatta TP63; Mus musculus Trp63; Ornithorhynchus anatinus TP63; Pan troglodytes TP63; Rattus norvegicus Tp63
Next: step 18

18. Transcription
Product: P53 responsive genes (RNA)
Template: P53 responsive genes
Activated by: P53 {active} | P73DeltaN {active}

Members (7): COP1, MDM2, MDM4, P73DeltaN, TP53, TP63, TP73

Name of the pathway: P53 pathway feedback loops 1
PANTHER Pathway P04392

The p53 pathway responds to stresses that can disrupt the fidelity of DNA replication and cell division. A stress signal is transmitted to the p53 protein by post-translational modifications. This results in the activation of the p53 protein as a transcription factor that initiates a program of cell cycle arrest, cellular senescence or apoptosis. The transcriptional network of p53-responsive genes produces proteins that interact with a large number of other signal transduction pathways in the cell and a number of positive and negative autoregulatory feedback loops act upon the p53 response. This diagram illustrates 3 such negative feedback loops.
Medline=15838523
PMID: 15838523